L-serine biosynthesis in Shigella dysenteriae serotype 1 (strain Sd197)

Class: Amino-acid biosynthesis

Sub-pathway: L-serine from 3-phospho-D-glycerate
Step 2 of 3: Phosphoserine aminotransferase, gene serC (SDY_2354), UniProt Q32E24, EC 2.6.1.52
  O-phospho-L-serine + 2-oxoglutarate = 3-phosphooxypyruvate + L-glutamate [RHEA:14329]
  4-(phosphooxy)-L-threonine + 2-oxoglutarate = (R)-3-hydroxy-2-oxo-4-phosphooxybutanoate + L-glutamate [RHEA:16573]
  Cofactors: pyridoxal 5'-phosphate
  Location: Cytoplasm
  Function: Catalyzes the reversible conversion of 3-phosphohydroxypyruvate to phosphoserine and of 3-hydroxy-2-oxo-4-phosphonooxybutanoate to phosphohydroxythreonine.
  Evidence for the pathway: by sequence model
